hsa-miR-4485-5p
Organism: Homo sapiens
Identifier: MIMAT0032116

Regulation collected from pathway and interaction resources:
1. NFKB1 (Nuclear factor NF-kappa-B p105 subunit) represses transcription of hsa-miR-4485-5p [TransmiR; PMID 24418602]